Relations of Homo sapiens DCAKD in Comparative Toxicogenomics Database, through Pathway Commons
Pathway Commons computed the links between genes from records about chemicals. Many just mean that two genes share a chemical or a treatment in the cited papers.

DCAKD has its expression controlled by INS [PMID 28628672].
DCAKD has its state changed by AQP7 [PMID 11972053, 32406909]; AQP9 [PMID 11972053, 19341753, 32406909]; AS3MT [PMID 28537708, 32406909]; CTSL [PMID 23968587, 32406909]; GSTO1 [PMID 16930657, 32406909]; PNP [PMID 12928150, 19248796, 32406909]; SLCO1B1 [PMID 16479312, 32406909].
DCAKD is affected by 2,3,7,8-tetrachlorodibenzodioxine [PMID 21570461, 22574217, 24680724]; 3-isobutyl-1-methyl-7H-xanthine [PMID 28628672]; 4,4'-sulfonyldiphenol [PMID 28628672]; Arsenic [PMID 21291286]; N(alpha)-methyl-L-tryptophan [PMID 31054353]; acrolein [PMID 32699268]; acrylamide [PMID 28959563, 32763439]; aflatoxin B1 [PMID 30157460]; all-trans-retinoic acid [PMID 33167477]; alpha-pinene [PMID 32699268]; arsenite(3-) [PMID 32406909]; benzo[a]pyrene [PMID 20106945, 27901495]; benzo[e]pyrene [PMID 30157460]; bisphenol F [PMID 34186270]; cadmium atom [PMID 35301059]; cisplatin [PMID 27392435]; cyclosporin A [PMID 25562108]; dexamethasone [PMID 28628672]; dicrotophos [PMID 28302478]; doxorubicin [PMID 29803840]; ethyl methanesulfonate [PMID 23649840]; indometacin [PMID 28628672]; ivermectin [PMID 32959892]; methapyrilene [PMID 30157460]; methyl methanesulfonate [PMID 23649840].
DCAKD is affected by naphthoquinone [PMID 23811387]; ozone [PMID 32699268]; paracetamol [PMID 22230336, 26690555, 33387578]; potassium chromate [PMID 22714537]; valproic acid [PMID 25979313, 29501571]; volatile organic compound [PMID 32699268].
DCAKD is in a complex with G3BP1.